Peroxiredoxin HYR1 (HYR1, YIR037W, UniProt P40581); also called Glutathione peroxidase 3, Hydrogen peroxide resistance protein 1, Oxidant receptor peroxidase 1, Phospholipid hydroperoxide glutathione peroxidase 3, PHGPx3

Organism: Saccharomyces cerevisiae S288C
EC: 1.11.1.24
Location: Cytoplasm
General function: Involved in glutathione peroxidase activity
Specific function: Involved in oxidative stress response and redox homeostasis. Functions as a sensor and transducer of hydroperoxide stress. In response to hydroperoxide stress it oxidizes (activates) the transcription activator YAP1, which is involved in transcription activation of genes of the oxidative stress response pathway. May also play a direct role in hydroperoxide scavenging, being the most active of three closely related S.cerevisiae peroxiredoxins (GPX1, GPX2, and HYP1/GPX3) with respect to peroxide and lipid hydroperoxide reduction. The three enzymes are not required for the glutaredoxin-mediated antioxidant function. In the presence of peroxides, HYP1 is directly oxidized at Cys-36 to form a cysteine sulfenic acid (-SOH). Cys-36-SOH then forms either an intramolecular disulfide bond (Cys-36 with Cys-82) or a transient, intermolecular disulfide bond with 'Cys-598' of YAP1, which is further resolved into a YAP1 intramolecular disulfide bond ('Cys-303' with 'Cys-598') and a reduced Cys-36 in HYP1/GPX3

Pathways:
Glutathione metabolism (PW002395); Glutathione metabolism (ec00480)

Metabolites:
Oxidized glutathione; Glutathione; glutathione disulfide; Hydrogen peroxide; water

Gene Ontology:
Function: antioxidant activity; peroxidase activity; glutathione peroxidase activity
Process: response to stimulus; response to stress; response to oxidative stress; metabolic process; oxidation reduction

References:
PMID 11445588, PMID 12743123, PMID 12437921, PMID 12517450, PMID 14562095, PMID 9169870, PMID 14562106, PMID 18767166, PMID 10480913, PMID 11875065, PMID 14556853, PMID 9315326, PMID 11018134